butylphen
Mus musculus, Comparative Toxicogenomics Database, MeSH C006862

Interactions in context:
- butylphen binds to and results in increased activity of NR1I2 protein (PMID 33049310)
